MNXR171092: reaction in the MetaNetX namespace

Reaction: (Z)-non-6-enal (MNXM115540) + H(+) (MNXM1) + NADPH (MNXM738702) = (Z)-non-6-en-1-ol (MNXM24808) + NADP(+) (MNXM5)
Mass and charge balanced.

The same reaction in each source database:
- Rhea 58328: (Z)-non-6-en-1-ol + NADP(+) = (Z)-non-6-enal + NADPH + H(+)
